Kinetic measurements of one enzymatic reaction
Lactococcus lactis subsp. cremoris: bleomycin hydrolase (EC 3.4.22.40), pepC (Q04723). Source: Deletion of the four C-terminal residues of PepC converts an aminopeptidase into an oligopeptidase (PMID 10469829).
  forward direction
  forward direction; inhibited by Leupeptin
  forward direction; inhibited by Leupeptin; recombinant; pH 6.15, 37 °C; concentration(Bradykinin) 0.001 M, Ki(Leupeptin) 0.000197 M, concentration(unknown compound) 4e-08 M, concentration(Leupeptin) 5e-05 to 0.0003 M

Reaction: H2O + Bradykinin <-> 2 Peptide (SABIO-RK)